# voltage-dependent calcium channel P/Q type alpha-1A
KEGG ortholog K04344
Symbol: CACNA1A, CAV2.1

[Pathways]
- MAPK signaling pathway (map04010)
- Calcium signaling pathway (map04020)
- Synaptic vesicle cycle (map04721)
- Retrograde endocannabinoid signaling (map04723)
- Glutamatergic synapse (map04724)
- Cholinergic synapse (map04725)
- Serotonergic synapse (map04726)
- GABAergic synapse (map04727)
- Dopaminergic synapse (map04728)
- Long-term depression (map04730)
- Taste transduction (map04742)
- map04900 (map04900)
- Type II diabetes mellitus (map04930)
- Spinocerebellar ataxia (map05017)
- Morphine addiction (map05032)
- Nicotine addiction (map05033)
- Chemical carcinogenesis - receptor activation (map05207)

[Diseases]
- Spinocerebellar ataxia (SCA) (H00063)
- Early infantile epileptic encephalopathy (H00606)
- Episodic ataxias (H00749)
- Hemiplegic migraine (H00775)
- Hemiconvulsion-hemiplegia-epilepsy syndrome (H01808)

[Functional classification]
- KEGG Orthology (KO) > Brite Hierarchies > Protein families: signaling and cellular processes > Ion channels
- Ion channels > Voltage-gated cation channels > Calcium channel, voltage-gated (Cav)

[Genes in model organisms]
- Homo sapiens (human): CACNA1A
- Mus musculus (house mouse): Cacna1a
- Rattus norvegicus (rat): Cacna1a
- Danio rerio (zebrafish): cacna1aa, cacna1ab

[Cross-references]
- GO: 0005245
- TC: 1.A.1.11.8 1.A.1.11.27

[References]
- Rose SJ et al. The first knockin mouse model of episodic ataxia type 2. Exp Neurol 261:553-62 (2014) doi:10.1016/j.expneurol.2014.08.001
- Hans M et al. Structural elements in domain IV that influence biophysical and pharmacological properties of human alpha1A-containing high-voltage-activated calcium channels. Biophys J 76:1384-400 (1999) doi:10.1016/S0006-3495(99)77300-5
